# Ganglioside GQ1b alpha(d20:1(4E))

SwissLipids class SLM:000758578.
Synonyms: N-acetyl-alpha-neuraminosyl-(2->3)-beta-D-galactosyl-(1->3)-[N-acetyl-alpha-neuraminosyl-(2->6)]-N-acetyl-beta-D-galactosaminyl-(1->4)-[N-acetyl-alpha-neuraminosyl-(2->8)-N-acetyl-alpha-neuraminosyl-(2->3)]-beta-D-galactosyl-(1->4)-beta-D-glucosyl-(1<->1')-ceramide(d20:1(4E))(4-)
Parent class: Ganglioside GQ1b alpha
Formula: C91H147N6O55R
SMILES: [C@@]1(O[C@H]2[C@H]([C@H](O[C@H]([C@@H]2O)O[C@@H]3[C@H](O[C@@H](OC[C@@H]([C@@H](/C=C/CCCCCCCCCCCCCCC)O)NC(=O)*)[C@@H]([C@H]3O)O)CO)CO)O[C@H]4[C@@H]([C@H]([C@@H](O)[C@H](O4)CO[C@]5(O[C@]([C@@H]([C@H](C5)O)NC(C)=O)([C@@H]([C@H](O)CO)O)[H])C([O-])=O)O[C@@H]6O[C@@H]([C@@H]([C@@H]([C@H]6O)O[C@]7(O[C@]([C@@H]([C@H](C7)O)NC(C)=O)([C@@H]([C@@H](CO)O)O)[H])C([O-])=O)O)CO)NC(C)=O)(O[C@]([C@H](NC(=O)C)[C@H](C1)O)([C@@H]([C@H](O[C@]8(O[C@]([C@@H]([C@H](C8)O)NC(C)=O)([C@@H]([C@@H](CO)O)O)[H])C([O-])=O)CO)O)[H])C([O-])=O
ChEBI: CHEBI:141715
Lipid structures in the class: 85